3-oxo-(9Z)-octadecenoyl-CoA (cpd32253) in ModelSEED biochemistry

formula C39H62N7O18P3S, charge -4, mass 1041.936; SMILES CCCCCCCC/C=C\CCCCCC(=O)CC(=O)SCCNC(=O)CCNC(=O)[C@H](O)C(C)(C)COP(=O)([O-])OP(=O)([O-])OC[C@H]1O[C@@H](n2cnc3c(N)ncnc32)[C@H](O)[C@@H]1OP(=O)([O-])[O-]; InChIKey AVEYYKDEKGJVBU-BPMMELMSSA-J

Synonyms: (9Z)-3-oxooctadecenoyl-CoA(4-); (9Z)-3-oxooctadecenoyl-coenzyme A(4-); 3-oxo-(9Z-octadecenoyl)-CoA; 3-oxo-18:1-delta9-CoA; 3-oxo-9-cis-octadecenoyl-CoA; 3-oxooleoyl-coenzyme A(4-)

MetaCyc CPD-19169; ChEBI 87695

Formed in:
- NAD + (S)-3-hydroxy-(9Z)-octadecenoyl-CoA <=> NADH + H+ + 3-oxo-(9Z)-octadecenoyl-CoA (rxn42329)
- Acetyl-CoA + (7Z)-hexadec-7-enoyl-CoA <=> CoA + 3-oxo-(9Z)-octadecenoyl-CoA (rxn44184)